Pathway figure: Transcriptional Regulators of Ecdysteroid Biosynthetic Enzymes and Their Roles in Insect Development
Paper: Transcriptional Regulators of Ecdysteroid Biosynthetic Enzymes and Their Roles in Insect Development. Takumi Kamiyama, et al. Front Physiol. 2022;13:823418. PMC8863297, F1

Caption: The ecdysteroid biosynthesis pathway and Halloween enzymes. As the conversion steps between 7-dehydrocholesterol and 5β-ketodiol have not been chemically characterized, they are collectively called the “Black Box.” Notably, spo and spok are paralogous to each other (; ). Although genetic and physiological analyses have suggested that Nobo plays a role in cholesterol intake or trafficking in the PG, endogenous substrates of Nobo have not been identified. Therefore, the role of Nobo is indicated by the dashed arrow in this illustration.
